# NCSTN mutation
KEGG variant 23385v1, Homo sapiens
Type: Loss of function
Gene: NCSTN  nicastrin isoform 1 precursor

Variations
- mutations; OmimVar: 605254

Networks
- NOTCH signaling (nt06511)

Diseases
- Acne inversa (H00681)

References
- Wang B et al. Gamma-secretase gene mutations in familial acne inversa. Science 330:1065 (2010) PMID:20929727
